cyprodinil
Homo sapiens, Comparative Toxicogenomics Database, MeSH C108338

Cyprodinil results in increased expression of mRNA:
- ANXA10, CYP1A1 (PMID 32194361)
- NRF1, TFF1 (PMID 33352482)
- AR (PMID 21310686)
- CASP3 (PMID 22880100)

Cyprodinil results in increased expression of protein:
- CCND1, CCNE1, CTSD, PCNA (PMID 26344002)
- CYP1A1 (PMID 23228475)
- S100P (PMID 32194361)

Cyprodinil results in decreased expression of protein:
- CYP2C19, CYP7A1 (PMID 32194361)
- AHR (PMID 23228475)

Cyprodinil results in decreased expression of mRNA:
- ARG1, CYP7A1, G6PC1 (PMID 32194361)

Cyprodinil results in increased phosphorylation of protein:
- MAPK1, MAPK3 (PMID 23228475)
- H2AX (PMID 22389207)

Cyprodinil binds to protein:
- AR (PMID 23436777)
- ESR1 (PMID 27999363)

Cyprodinil results in increased activity of protein:
- AR (PMID 28803809)
- NR1I2 (PMID 28728110)

Cyprodinil binds to protein modified form:
- APP (PMID 31939705)

Cyprodinil affects the expression of mRNA:
- GPX1 (PMID 22880100)

Interactions in context:
- cyprodinil binds to and results in increased activity of AHR protein (PMID 23436777)
- [cyprodinil co-treated with mepanipyrim co-treated with pyrimethanil] promotes the reaction [[APP gene mutant form results in increased expression of APP protein modified form] which results in increased expression of AIF1 protein] (PMID 31939705)
- [APP gene mutant form results in increased expression of APP protein modified form] which results in increased susceptibility to cyprodinil (PMID 31939705, 31939705)
- APP protein modified form results in increased susceptibility to [cyprodinil co-treated with mepanipyrim co-treated with pyrimethanil] (PMID 31939705)
- [cyprodinil co-treated with mepanipyrim co-treated with pyrimethanil] promotes the reaction [[APP gene mutant form results in increased expression of APP protein modified form] which results in increased expression of GFAP protein] (PMID 31939705, 31939705)
- [cyprodinil co-treated with mepanipyrim co-treated with pyrimethanil] promotes the reaction [[APP gene mutant form results in increased expression of APP protein modified form] which results in increased expression of IL1B protein] (PMID 31939705, 31939705)
- [cyprodinil co-treated with mepanipyrim co-treated with pyrimethanil] promotes the reaction [[APP gene mutant form results in increased expression of APP protein modified form] which results in increased expression of IL6 protein] (PMID 31939705, 31939705)
- cyprodinil inhibits the reaction [Dihydrotestosterone results in increased activity of AR protein] (PMID 28728110)
- cyprodinil inhibits the reaction [Dihydrotestosterone results in increased expression of AR mRNA] (PMID 21310686)
- [pyrimethanil co-treated with cyprodinil co-treated with fludioxonil] results in increased expression of CASP3 mRNA (PMID 22880100)
- Fulvestrant inhibits the reaction [cyprodinil results in increased expression of CCND1 protein] (PMID 26344002)
- Fulvestrant inhibits the reaction [cyprodinil results in increased expression of CCNE1 protein] (PMID 26344002)
- [procymidone co-treated with iprodione co-treated with cyprodinil co-treated with fludioxonil co-treated with cyhalothrin co-treated with 4-hydroxy-2-nonenal] results in decreased expression of CDH1 protein (PMID 34503147)
- [procymidone co-treated with iprodione co-treated with cyprodinil co-treated with fludioxonil co-treated with cyhalothrin] results in decreased expression of CDH1 protein (PMID 34503147)
- Fulvestrant inhibits the reaction [cyprodinil results in increased expression of CTSD protein] (PMID 26344002)
- 2-methyl-2H-pyrazole-3-carboxylic acid (2-methyl-4-o-tolylazophenyl)amide inhibits the reaction [cyprodinil results in increased expression of CYP1A1 protein] (PMID 23228475)
- Dexamethasone inhibits the reaction [cyprodinil results in increased expression of CYP1A1 protein] (PMID 23228475)
- [procymidone co-treated with iprodione co-treated with cyprodinil co-treated with fludioxonil co-treated with cyhalothrin] results in increased expression of CYP3A4 mRNA (PMID 25028461)
- [pyrimethanil co-treated with cyprodinil co-treated with fludioxonil] results in increased expression of GPX1 mRNA (PMID 22880100)
- [fludioxonil co-treated with cyprodinil co-treated with procymidone co-treated with iprodione co-treated with cyhalothrin] results in increased phosphorylation of H2AX protein (PMID 22389207)
- [procymidone co-treated with iprodione co-treated with cyprodinil co-treated with fludioxonil co-treated with cyhalothrin co-treated with 4-hydroxy-2-nonenal] results in increased expression of H2AX protein (PMID 34503147)
- [procymidone co-treated with iprodione co-treated with cyprodinil co-treated with fludioxonil co-treated with cyhalothrin] results in increased expression of H2AX protein (PMID 34503147)
- [procymidone co-treated with iprodione co-treated with cyprodinil co-treated with fludioxonil co-treated with cyhalothrin] results in increased activity of NR1I2 protein (PMID 25028461)
- [procymidone co-treated with iprodione co-treated with cyprodinil co-treated with fludioxonil co-treated with cyhalothrin] affects the expression of TP53BP1 protein (PMID 34503147)
- [procymidone co-treated with iprodione co-treated with cyprodinil co-treated with fludioxonil co-treated with cyhalothrin co-treated with 4-hydroxy-2-nonenal] affects the expression of TP53BP1 protein (PMID 34503147)

Effects on cell and tissue processes:
- [procymidone co-treated with iprodione co-treated with cyprodinil co-treated with fludioxonil co-treated with cyhalothrin] affects ATP metabolic process, in Colon, Epithelial Cells, Cell Line (PMID 34503147)
- [[procymidone co-treated with iprodione co-treated with cyprodinil co-treated with fludioxonil co-treated with cyhalothrin] affects ATP metabolic process] which results in increased abundance of Adenosine Triphosphate, in Colon, Epithelial Cells, Cell Line (PMID 34503147)
- [procymidone co-treated with iprodione co-treated with cyprodinil co-treated with fludioxonil co-treated with cyhalothrin co-treated with 4-hydroxy-2-nonenal] affects ATP metabolic process, in Colon, Epithelial Cells, Cell Line (PMID 34503147)
- [[procymidone co-treated with iprodione co-treated with cyprodinil co-treated with fludioxonil co-treated with cyhalothrin co-treated with 4-hydroxy-2-nonenal] affects ATP metabolic process] which affects the abundance of Adenosine Triphosphate, in Colon, Epithelial Cells, Cell Line (PMID 34503147)
- [procymidone co-treated with iprodione co-treated with cyprodinil co-treated with fludioxonil co-treated with cyhalothrin co-treated with 4-hydroxy-2-nonenal] results in decreased cell-abiotic substrate adhesion, in Colon, Epithelial Cells, Cell Line (PMID 34503147)
- [procymidone co-treated with iprodione co-treated with cyprodinil co-treated with fludioxonil co-treated with cyhalothrin] results in decreased cell-abiotic substrate adhesion, in Colon, Epithelial Cells, Cell Line (PMID 34503147)
- [procymidone co-treated with iprodione co-treated with cyprodinil co-treated with fludioxonil co-treated with cyhalothrin co-treated with 4-hydroxy-2-nonenal] results in increased cell motility, in Colon, Epithelial Cells, Cell Line (PMID 34503147)
- [procymidone co-treated with iprodione co-treated with cyprodinil co-treated with fludioxonil co-treated with cyhalothrin] results in increased cell motility, in Colon, Epithelial Cells, Cell Line (PMID 34503147)
- cyprodinil results in decreased cell population proliferation, in Prostate, Cell Line, Tumor (PMID 23436777)
- cyprodinil results in decreased cell population proliferation, in MCF-7 Cells (PMID 23436777)
- cyprodinil results in decreased cell population proliferation, in Breast, Cell Line, Tumor (PMID 23436777, 28855101)
- [procymidone co-treated with iprodione co-treated with cyprodinil co-treated with fludioxonil co-treated with cyhalothrin co-treated with 4-hydroxy-2-nonenal] results in increased cell population proliferation, in Colon, Epithelial Cells, Cell Line (PMID 34503147)
- [procymidone co-treated with iprodione co-treated with cyprodinil co-treated with fludioxonil co-treated with cyhalothrin co-treated with 4-hydroxy-2-nonenal] results in increased cellular respiration, in Colon, Epithelial Cells, Cell Line (PMID 34503147)
- [procymidone co-treated with iprodione co-treated with cyprodinil co-treated with fludioxonil co-treated with cyhalothrin co-treated with 4-hydroxy-2-nonenal] results in increased DNA catabolic process, endonucleolytic, in Colon, Epithelial Cells, Cell Line (PMID 34503147)
- [procymidone co-treated with iprodione co-treated with cyprodinil co-treated with fludioxonil co-treated with cyhalothrin] results in increased DNA catabolic process, endonucleolytic, in Colon, Epithelial Cells, Cell Line (PMID 34503147)
- [procymidone co-treated with iprodione co-treated with cyprodinil co-treated with fludioxonil co-treated with cyhalothrin co-treated with 4-hydroxy-2-nonenal] results in increased homotypic cell-cell adhesion, in Colon, Epithelial Cells, Cell Line (PMID 34503147)
- [procymidone co-treated with iprodione co-treated with cyprodinil co-treated with fludioxonil co-treated with cyhalothrin] results in increased homotypic cell-cell adhesion, in Colon, Epithelial Cells, Cell Line (PMID 34503147)
- [cyprodinil co-treated with mepanipyrim co-treated with pyrimethanil] promotes the reaction [[APP gene mutant form results in increased expression of APP protein modified form] which results in increased negative regulation of cell population proliferation], in CA3 Region, Hippocampal, Microglia (PMID 31939705)
- [APP protein modified form results in increased susceptibility to [cyprodinil co-treated with mepanipyrim co-treated with pyrimethanil]] which results in increased positive regulation of amyloid fibril formation, in Cell-Free System (PMID 31939705)
- [cyprodinil co-treated with mepanipyrim co-treated with pyrimethanil] promotes the reaction [[APP gene mutant form results in increased expression of APP protein modified form] which results in increased positive regulation of amyloid fibril formation], in Neocortex (PMID 31939705)
- [cyprodinil co-treated with mepanipyrim co-treated with pyrimethanil] promotes the reaction [[APP gene mutant form results in increased expression of APP protein modified form] which results in increased positive regulation of amyloid fibril formation], in CA1 Region, Hippocampal (PMID 31939705)
- [cyprodinil co-treated with mepanipyrim co-treated with pyrimethanil] results in increased positive regulation of amyloid fibril formation, in Cell-Free System (PMID 31939705)
- cyprodinil results in increased positive regulation of cell migration, in Ovary, Cell Line, Tumor (PMID 26344002)
- Fulvestrant inhibits the reaction [cyprodinil results in increased positive regulation of cell migration], in Ovary, Cell Line, Tumor (PMID 26344002)
- [APP gene mutant form results in increased expression of APP protein modified form] inhibits the reaction [[cyprodinil co-treated with mepanipyrim co-treated with pyrimethanil] results in increased positive regulation of cell population proliferation], in CA3 Region, Hippocampal, Neurons (PMID 31939705)
- cyprodinil results in increased positive regulation of cell population proliferation, in Ovary, Cell Line, Tumor (PMID 26344002)
- Fulvestrant inhibits the reaction [cyprodinil results in increased positive regulation of cell population proliferation], in Ovary, Cell Line, Tumor (PMID 26344002)
- [cyprodinil co-treated with mepanipyrim co-treated with pyrimethanil] promotes the reaction [[APP gene mutant form results in increased expression of APP protein modified form] which results in increased positive regulation of cell size], in Dentate Gyrus, Astrocytes (PMID 31939705)
- [cyprodinil co-treated with mepanipyrim co-treated with pyrimethanil] promotes the reaction [[APP gene mutant form results in increased expression of APP protein modified form] which results in increased positive regulation of cell size], in CA1 Region, Hippocampal, Astrocytes (PMID 31939705)
- [cyprodinil co-treated with mepanipyrim co-treated with pyrimethanil] promotes the reaction [[APP gene mutant form results in increased expression of APP protein modified form] which results in increased positive regulation of microglial cell activation], in Dentate Gyrus, Microglia (PMID 31939705)
- [cyprodinil co-treated with mepanipyrim co-treated with pyrimethanil] promotes the reaction [[APP gene mutant form results in increased expression of APP protein modified form] which results in increased positive regulation of microglial cell activation], in CA2 Region, Hippocampal, Microglia (PMID 31939705)
- [cyprodinil co-treated with mepanipyrim co-treated with pyrimethanil] promotes the reaction [[APP gene mutant form results in increased expression of APP protein modified form] which results in increased positive regulation of microglial cell activation], in CA3 Region, Hippocampal, Microglia (PMID 31939705)
